Organisms with evidence: Delftia acidovorans, Pseudomonas putida TW3, Pseudomonas sp. NT4, Ralstonia pickettii
Source: MetaCyc
The source copy stores no step order; order and directions below are inferred from shared metabolites.

Steps:
1. 4-nitrobenzoate + 2 NAD(P)H + 2 H+ => 4-hydroxylaminobenzoate + H2O + 2 NAD(P)+ (EC 1.7.1.-)
   enzyme: 4-nitrobenzoate reductase [Pseudomonas putida], encoded by pnbA (Q9FD36)
2. H+ + 4-hydroxylaminobenzoate + H2O => protocatechuate + ammonium (EC 4.3.3.-)
   enzyme: 4-hydroxylaminobenzoate lyase [Pseudomonas putida], encoded by pnbB (Q9FD33)

Genes (2): pnbA, pnbB

The pathway described above is: 4-nitrobenzoate degradation

Identifier: PWY-2381
Synonyms: p-nitrobenzoate degradation
Pathway class: Nitrobenzoate Degradation
Expected taxonomic range: Pseudomonadota
References: PMID 1527502, 8357257, 7765729, 8245826, 8534095

Summary:
General Background

Nitroaromatic compounds such as nitrophenols, nitrotoluenes and nitrobenzoates, are used in the synthesis of pesticides, plasticizers, dyes, pharmaceuticals, and explosives. These compounds are contaminants of waste waters, rivers and groundwater, and of the atmosphere [Leuenberger88]. In most cases nitroaromatic compounds are highly toxic to living organisms, and several of them have been listed as priority pollutants by the U.S. Environmental Protection Agency [Callahan79].

Despite their toxicity, these compounds can be degraded by several microorganisms. These degradation pathways almost always start with the removal or replacement of the nitro group [PMID 7765729]. The mechanisms in which bacteria are able to remove the nitro group can be divided into two broad categories - oxidative and reductive. In oxidative pathways the nitro group is released in the form of nitrite, usually catalyzed by a mono- or di-oxygenase enzymes. For examples, see 2-nitrotoluene degradation and 4-Nitrotoluene Degradation. In reductive pathways the nitro group is reduced via a nitroso intermediate to a hydroxylamino group, and sometime further to an amino group, and is released in the form of ammonia. For examples see 4-nitrotoluene degradation II and 4-nitrobenzoate degradation.

About This Pathway

Several bacterial strains are capable of utilizing 4-nitrobenzoate as the sole source of carbon and energy. The degradation of 4-nitrobenzoate was first demonstrated for a Delftia acidovorans strain [PMID 1527502]. This process proceeds through partial reduction of the nitro group prior to its release as ammonia.

The first enzyme of this pathway, 4-nitrobenzoate reductase, catalyzes the transformation of 4-nitrobenzoate to 4-hydroxylaminobenzoate. The hydroxylamino group is subsequently removed from the aromatic ring as ammonia through the action of a 4-hydroxylaminobenzoate lyase with the concomitant formation of protocatechuate. This reductive pathway for 4-nitrobenzoate degradation has also been shown in Ralstonia pickettii [PMID 8534095] and in several strains of Pseudomonas putida which degrade 4-nitrotoluene [PMID 8245826, 8357257].

The genes encoding the enzymes of this pathway, pnbA and pnbB, have been cloned and sequenced from Pseudomonas putida TW3 and from Ralstonia pickettii.
